Organisms with evidence: Escherichia coli str. K-12 substr. MG1655, Vibrio harveyi
Source: MetaCyc

Reaction steps:
1. an alkylsulfonate + FMNH2 + oxygen => an aldehyde + sulfite + H2O + FMN + 2 H+ (EC 1.14.14.5)
   enzyme: alkanesulfonate monooxygenase [Escherichia coli], encoded by ssuD (b0935); located in cytosol
   follows step 2
2. FMN + NADPH + 2 H+ => FMNH2 + NADP+ (EC 1.5.1.38)
   enzyme: FMN reductase (NADPH) [Vibrio harveyi], encoded by frp (Q56691); cofactors: FMN
   enzyme: FMN reductase [Escherichia coli], encoded by ssuE (b0937); located in cytosol

Genes (3): ssuD, frp, ssuE

The pathway described above is: two-component alkanesulfonate monooxygenase

Identifier: ALKANEMONOX-PWY
Synonyms: alkanesulfonate monooxygenase two-component system; alkanesulfonate monooxygenase
Pathway class: Sulfur Compound Metabolism
Expected taxonomic range: Bacteria
Key reactions: alkanesulfonate monooxygenase
